Relations of Homo sapiens ST6GALNAC5 in HumanCyc, through Pathway Commons
These relations were computed from reaction records, so a cited paper may support only one of the underlying steps.

ST6GALNAC5 catalyses a step that follows the step catalysed by CMAS.
ST6GALNAC5 catalyses a step that precedes the step catalysed by CMPK1 [PMID 11912132]; CMPK2; ST6GALNAC4 [PMID 11062056]; ST8SIA2.
ST6GALNAC5 controls consumption of CMP-N-acetyl-beta-neuraminate(2-) [PMID 10536037, 10601645, 10742600, 11062056, 12668675, 17123352].
ST6GALNAC5 controls production of alpha-N-acetylneuraminyl-2,3-beta-D-galactosyl-1,3-N-acetyl-D-galactosaminyl group; cytidine 5'-monophosphate(2-) [PMID 10536037, 10601645, 10742600, 11062056, 12668675, 17123352].